CRK14
Organism: Arabidopsis thaliana
Protein name: Cysteine-rich receptor-like protein kinase 14

Ligands in cell-cell communication lists:
PAP3 (Purple acid phosphatase 3): listed by PlantPhoneDB; from IntAct; from BIOGRID